Pathway figure: The TIM3/Gal9 interaction on different T cell subsets
Paper: The TIM3/Gal9 Signaling Pathway: An Emerging Target for Cancer Immunotherapy. Sashi Kandel, et al. Cancer Lett. ;510:67-78. PMC8168453, F3

Caption: (A) T helper 1 cell (Th1), (B) T helper 17 cell (Th17), (C) T regulatory cells (Tregs), and (D) CD8+ T cell.
